Curated chemical-gene interactions, Comparative Toxicogenomics Database
Organism: Mus musculus

Interactions in context:
- the compound metabolite inhibits the reaction [Lipids metabolite results in increased activity of AHR protein] (PMID 27020609)

Compound: 1-palmitoyl-2-arachidonyl-3-phosphorylcholine (MeSH C468114)
